Cd1d1 (CD1d1 antigen)
Mus musculus, PhosphoSitePlus regulatory sites

Protein type: Apoptosis; Cell surface; Lipid-binding; Membrane protein, integral
UniProt: P11609

Modified sites with a known effect (1):
- Y332 phosphorylation: IWRRRSAyQDIR___ | function: molecular association, regulation | protein binding: Pyk2 (induced) | PMID 30514903
